MNXR199151: reaction in the MetaNetX namespace

Reaction: (2R,3R)-dihydrokaempferol (MNXM1125) = kaempferol (MNXM1672)
Not balanced or not checked.

The same reaction in each source database:
- KEGG R13068: Kaempferol <=> Dihydrokaempferol
